Ligand: orexin-A
Type: peptide

Targets:
- OX1 receptor [HCRTR1] (agonist, full agonist; pEC50 6.5-10.2; human; PMID 9491897, 10498827, 14691055, 12606634, 12702704, 11266181, 20002100, 11162621, 12208495, 17115071, 18488139, 21718304, 22550093, 26582739)
- OX2 receptor [HCRTR2] (agonist, full agonist; pEC50 6.5-10.0; human; PMID 9491897, 10498827, 12606634, 12702704, 11162621, 12208495, 18599270, 26582739, 27237973)